INTS13: pathway-derived functional interactions
Reactome functional interaction network. Organism: Homo sapiens.

- INTS13 is acted on by [activation] PCF11, SSU72, SUPT4H1, SUPT5H.
- INTS13 is acted on by [catalysis, same complex, shared input] CCNK, CCNT1, CCNT2, CDK7, CDK9, GTF2A1, GTF2A2, GTF2B, GTF2E1, GTF2E2, GTF2F1, GTF2F2, POLR2A, POLR2B, POLR2C, POLR2D, POLR2E, POLR2F, POLR2G, POLR2H, POLR2I, POLR2J, POLR2K, POLR2L, POU2F1, POU2F2, RPAP2, RPRD1A, RPRD1B, RPRD2, SNAPC1, SNAPC2, SNAPC3, SNAPC4, SNAPC5, SP1, TAF11, TAF13, TAF5, TAF6, TAF8, TAF9, TBP, ZNF143.
- INTS13 is functionally linked, without direction, to [same complex, shared input] ELL, ELL2, ELL3, ICE1, ICE2, NCBP1, NCBP2, PHAX, SRRT, ZC3H8.
- INTS13 is functionally linked, without direction, to [same complex] INTS1, INTS10, INTS11, INTS12, INTS14, INTS2, INTS3, INTS4, INTS5, INTS6, INTS7, INTS8, INTS9, NABP1, NABP2.